URB602
organism not stated, Comparative Toxicogenomics Database, MeSH C501835

URB602 results in decreased activity of protein:
- MGLL (PMID 18297109)
